Cyanidin 3-O-(2-O-beta-D-glucuronosyl)-beta-D-glucoside
KEGG compound C19762

[Reactions]
UDP-glucuronate + Cyanidin 3-O-glucoside <=> UDP + Cyanidin 3-O-(2-O-beta-D-glucuronosyl)-beta-D-glucoside (R09635, EC 2.4.1.254)

[Pathways]
Anthocyanin biosynthesis (map00942)
